3,6-dideoxy-L-arabino-hexose (cpd25670) in ModelSEED biochemistry

formula C6H12O4, charge 0, mass 148.0; SMILES C[C@H](O)[C@H](O)C[C@@H](O)C=O; InChIKey GNTQICZXQYZQNE-KVQBGUIXSA-N

Synonyms: 3,6-dideoxy-L-mannose; 3,6-dideoxy-beta-L-mannopyranose; ascarylose; beta-ascarylopyranose

MetaCyc CPD-16412, CPD-9396

Formed in:
- H2O [inside] + ATP [inside] + 3,6-dideoxy-L-arabino-hexose [outside] => ADP [inside] + Phosphate [inside] + H+ [inside] + 3,6-dideoxy-L-arabino-hexose [inside] (rxn18428, EC 3.6.3.17)
- 3,6-dideoxy-L-arabino-hexose [outside] <=> 3,6-dideoxy-L-arabino-hexose [inside] (rxn29441)
- H+ [outside] + 3,6-dideoxy-L-arabino-hexose [outside] <=> H+ [inside] + 3,6-dideoxy-L-arabino-hexose [inside] (rxn29610)
Consumed in:
- 3,6-dideoxy-L-arabino-hexose <=> aldehydo-3,6-dideoxy-L-arabino-hexose (rxn41339)